Kinetic measurements of one enzymatic reaction
Homo sapiens: tryptase (EC 3.4.21.59). Source: The heterogeneity of mast cell tryptase from human lung and skin (PMID 12605678).
  - forward direction; tissue lung mast cell; rate law Hill Cooperativity; pH 8, 25 °C; Hill coefficient(Nepsilon-methoxycarbonyl-Nle-Gly-Arg-p-nitroanilide) 1.76, kcat/Km(Nepsilon-methoxycarbonyl-Nle-Gly-Arg-p-nitroanilide) 3.98e+04 M^-1 s^-1, concentration(Nepsilon-methoxycarbonyl-Nle-Gly-Arg-p-nitroanilide) 0.0001 to 0.004 M, S_half(Nepsilon-methoxycarbonyl-Nle-Gly-Arg-p-nitroanilide) 0.00058 M, kcat 22.9 s^-1
  - forward direction; tissue lung mast cell; rate law Hill Cooperativity; pH 8, 25 °C; Hill coefficient(Nepsilon-methoxycarbonyl-Nle-Gly-Arg-p-nitroanilide) 1.61, concentration(Nepsilon-methoxycarbonyl-Nle-Gly-Arg-p-nitroanilide) 0.0001 to 0.004 M, S_half(Nepsilon-methoxycarbonyl-Nle-Gly-Arg-p-nitroanilide) 0.00104 M, kcat 15.2 s^-1, kcat/Km(Nepsilon-methoxycarbonyl-Nle-Gly-Arg-p-nitroanilide) 1.46e+04 M^-1 s^-1
  - forward direction; tissue skin mast cell; rate law Hill Cooperativity; pH 8, 25 °C; S_half(Nepsilon-methoxycarbonyl-Nle-Gly-Arg-p-nitroanilide) 0.00083 M, Hill coefficient(Nepsilon-methoxycarbonyl-Nle-Gly-Arg-p-nitroanilide) 1.64, kcat 43.8 s^-1, kcat/Km(Nepsilon-methoxycarbonyl-Nle-Gly-Arg-p-nitroanilide) 5.28e+04 M^-1 s^-1, concentration(Nepsilon-methoxycarbonyl-Nle-Gly-Arg-p-nitroanilide) 0.0001 to 0.004 M
  - forward direction; tissue skin mast cell; rate law Hill Cooperativity; pH 8, 25 °C; Hill coefficient(Nepsilon-methoxycarbonyl-Nle-Gly-Arg-p-nitroanilide) 1.49, kcat 30.5 s^-1, S_half(Nepsilon-methoxycarbonyl-Nle-Gly-Arg-p-nitroanilide) 0.00116 M, kcat/Km(Nepsilon-methoxycarbonyl-Nle-Gly-Arg-p-nitroanilide) 2.63e+04 M^-1 s^-1, concentration(Nepsilon-methoxycarbonyl-Nle-Gly-Arg-p-nitroanilide) 0.0001 to 0.004 M

Reaction: H2O + Nepsilon-methoxycarbonyl-Nle-Gly-Arg-p-nitroanilide <-> 4-Nitroaniline + Nepsilon-methoxycarbonyl-Nle-Gly-Arg (SABIO-RK)